Organisms with evidence: Escherichia coli, Halobacterium salinarum, Homo sapiens, Mycobacterium tuberculosis, Saccharomyces cerevisiae, Solanum tuberosum, Arabidopsis thaliana
Source: PlantCyc 17.0

Reaction steps:
1. ATP + dCMP => ADP + dCDP (EC 2.7.4.25, 2.7.4.14, 2.7.4.13)
   enzyme: cytidylate kinase [Arabidopsis thaliana], encoded by AT5G26667; evidence: PMID 9576794, 9784243. Note: The cDNA encoding a UMP/CMP kinase catalyzing the phosphorylation of uridine-5'-monophosphate (UMP) to form uridine-5'-diphosphate (UDP) was isolated from Arabidopsis thaliana. The enzyme expressed a comparable activity towards cytidine-5'-monophosphate (CMP) to form the corresponding diphosphate (CDP) and was therefore named UMP/CMP kinase. The data obtained fit a random Bi-Bi reaction mechanism. The molecular function was confirmed twofold, first by functional complementation of a UMP/CMP kinase deficient yeast mutant and second by characterization of the recombinant protein expressed in and purified from E. coli. Site-directed mutagenesis demonstrated the importance of the characteristic glycine-rich sequence GGPG(S/A)GK for ATP binding and enzyme catalysis.
   enzyme: dCMP kinase [Arabidopsis thaliana], encoded by AT5G26667; evidence: PMID 9576794, 9784243. Note: The cDNA encoding a UMP/CMP kinase catalyzing the phosphorylation of uridine-5'-monophosphate (UMP) to form uridine-5'-diphosphate (UDP) was isolated from Arabidopsis thaliana. The enzyme expressed a comparable activity towards cytidine-5'-monophosphate (CMP) to form the corresponding diphosphate (CDP) and was therefore named UMP/CMP kinase. The data obtained fit a random Bi-Bi reaction mechanism. The molecular function was confirmed twofold, first by functional complementation of a UMP/CMP kinase deficient yeast mutant and second by characterization of the recombinant protein expressed in and purified from E. coli. Site-directed mutagenesis demonstrated the importance of the characteristic glycine-rich sequence GGPG(S/A)GK for ATP binding and enzyme catalysis.
2. ATP + dCDP => ADP + dCTP (EC 2.7.4.6)
   enzyme: dCDP kinase [Arabidopsis thaliana], encoded by AT4G09320; evidence: PMID 15465053. Note: Nucleoside diphosphate kinase (NDPK) is a ubiquitous housekeeping enzyme that catalyzes the transfer of a γ-phosphoryl group from a nucleoside triphosphate (NTP) to a nucleoside diphosphate (NDP) via a transient phosphorylation of a conserved histidine residue. While all of the eukaryotic NDPKs are homohexamers, some of the prokaryotic enzymes are homotetramers. In plants, NDPKs are involved in responses to heat stress, UV-B light signaling, growth, reactive oxygen species signaling, and phytochrome signaling. Arabidopsis thaliana expresses four NDPKs, which have been named NDPK1, NDPK2, NDPK3 and NDPK4. The main difference among the different isoforms involves their regulation. For example. NDPK2 is activated by phytochromes, while NDPK1 is not. The NDPK1, NDPK2 and NDPK3 proteins were purified and crystalized, and the crystal structures were reported.
3. ATP + dTMP => ADP + dTDP (EC 2.7.4.12, 2.7.4.13, 2.7.4.9)
   no enzyme is linked to this step in the database
4. ATP + dTDP => ADP + dTTP (EC 2.7.4.6)
   enzyme: dTDP kinase [Arabidopsis thaliana], encoded by AT4G09320; evidence: PMID 15465053. Note: Nucleoside diphosphate kinase (NDPK) is a ubiquitous housekeeping enzyme that catalyzes the transfer of a γ-phosphoryl group from a nucleoside triphosphate (NTP) to a nucleoside diphosphate (NDP) via a transient phosphorylation of a conserved histidine residue. While all of the eukaryotic NDPKs are homohexamers, some of the prokaryotic enzymes are homotetramers. In plants, NDPKs are involved in responses to heat stress, UV-B light signaling, growth, reactive oxygen species signaling, and phytochrome signaling. Arabidopsis thaliana expresses four NDPKs, which have been named NDPK1, NDPK2, NDPK3 and NDPK4. The main difference among the different isoforms involves their regulation. For example. NDPK2 is activated by phytochromes, while NDPK1 is not. The NDPK1, NDPK2 and NDPK3 proteins were purified and crystalized, and the crystal structures were reported.

Genes (2): AT5G26667, AT4G09320

The pathway described above is: pyrimidine deoxyribonucleotide phosphorylation

Identifier: PWY-7197
Pathway class: Metabolic Clusters; Pyrimidine Nucleotide Salvage
Part of: superpathway of pyrimidine deoxyribonucleoside salvage
Linked pathways: dTMP -> pyrimidine deoxyribonucleosides salvage; dCMP -> pyrimidine deoxyribonucleosides salvage; thymidine -> transport
Expected taxonomic range: Eukaryota; Bacteria; Archaea
References: PMID 12244448, 19563437, 21828290, 3048401

Summary:
General Background Deoxyribonucleotides are synthesised de novo at the diphosphate level through reduction of the 2’-hydroxyl group of the corresponding ribonucleotides (see pyrimidine deoxyribonucleotides de novo biosynthesis I). This reduction is mediated by the key enzyme ribonucleoside-diphosphate reductase. The de novo synthesis of ribonucleotides is very expensive, and organisms have adapted to salvage potential precursors from their environment. Since nucleotides can not be imported into the cell due to the negative charge of the phosphate groups, salvage is limited to free bases and nucleosides. Salvage is very important for many types of organisms and cells. It has been shown that in quiescent or terminally differentiated mammalian cells, resting in the G0 phase, ribonucleotide reductase is not produced due to a block during transcription and the cells rely on salvage for deoxyribonucleotides for DNA repair [PMID 3044582, 1696835]. Similarly, the salvage pathway is the sole provider of deoxyribonucleotides to be used in DNA repair or mitochondrial DNA replication in G1 cells. Studies with the plant Arabidopsis thaliana showed that uracil salvage is necessary for early development [PMID 19563437] and that uridine salvage plays a crucial role in photoassimilate allocation and partioning [PMID 21828290]. The deoxyribonucleosides enter through the cell membrane by facilitated diffusion via a low affinity, high capacity, non-concentrative nucleoside carrier protein with a wide specificity, possessed by almost all animal cells [PMID 3048401]. The next step in the salvage pathway is the phosphorylation of the nucleosides to monophosphates. Once phosphorylation occurs, the nucleotides are trapped intracellularly due to their negative charge. About This Pathway As shown in the pathway pyrimidine deoxyribonucleosides salvage, the deoxyribonucleosides are imported into the cell and phosphorylated by deoxyribonucleoside kinases at the 5' position. The monophosphates are then phosphorylated further to form the triphosphates that are required for DNA synthesis, as described in this pathway. dTMP is phosphorylated to the diphosphate form by a specific dTMP kinase (EC 2.7.4.9), while dCMP is phosphorylated in eukaryotes by the bifunctional UMP/CMP kinase (EC 2.7.4.14) and in prokaryotes by a dedicated (d)CMP kinase (EC 2.7.4.25). Both diphosphates, dUDP and dCDP, are phosphorylated to the triphosphate forms by the broad-substrate range nucleoside-diphosphate kinase (EC 2.7.4.6).
